Pathway figure: Ski and SnoN protein stability by the TGFB/Smad signaling pathway
Paper: Transcriptional cofactors Ski and SnoN are major regulators of the TGF-β/Smad signaling pathway in health and disease. Angeles C. Tecalco-Cruz, et al. Signal Transduct Target Ther. 2018;3:15. PMC5992185, F5
Automatic matches of the figure's words to Homo sapiens gene names (unchecked): SMAD3, SMAD2, SKI, SMURF2, APC

Caption: Regulation of Ski and SnoN protein stability by the TGF-β/Smad signaling pathway. TGF-β induces Ski and SnoN protein degradation by the ubiquitin-proteasome system (UPS) after 15–30 min of treatment because activated R-Smads are adapters for ubiquitin E3-ligases APC, Smurf2, and Arkadia
